Equation: D-sorbitol 6-phosphate + H2O = D-sorbitol + phosphate
Participants:
- D-sorbitol 6-phosphate [D-glucitol 6-phosphate(2−)]: CHEBI:60084; formula C6H13O9P, charge -2; SMILES O=P([O-])([O-])OC[C@@H](O)[C@@H](O)[C@H](O)[C@@H](O)CO
- H2O [water]: CHEBI:15377; formula H2O, charge 0; SMILES O
- D-sorbitol [D-glucitol]: CHEBI:17924; formula C6H14O6, charge 0; SMILES OC[C@@H](O)[C@@H](O)[C@H](O)[C@@H](O)CO
- phosphate [hydrogenphosphate]: CHEBI:43474; formula HO4P, charge -2; SMILES O=P([O-])([O-])O
Reaction SMILES (left to right): O=P([O-])([O-])OC[C@@H](O)[C@@H](O)[C@H](O)[C@@H](O)CO.[H]O[H]>>OC[C@@H](O)[C@@H](O)[C@H](O)[C@@H](O)CO.O=P([O-])([O-])O
Status: approved, chemically balanced.

Enzymes curated in Swiss-Prot (5 proteins, 4 organisms):
- Escherichia coli (strain K12): hxpB (P77247; experimental; PMID:27941785); hxpA (P77625; experimental; PMID:27941785)
- Saccharomyces cerevisiae (strain ATCC 204508 / S288c) (Baker's yeast): PYP1 (P53981; physiological direction left-to-right; experimental; PMID:24374639, PMID:30240188)
- Escherichia coli O157:H7: hxpB (Q7ADF8; by similarity)
- Schizosaccharomyces pombe (strain 972 / ATCC 24843) (Fission yeast): ptf1 (Q9P6N2; physiological direction left-to-right; by similarity)

Literature: PMID:27941785, PMID:30240188

Enzyme classification: EC 3.1.3.50, sorbitol-6-phosphatase
Gene Ontology function: GO:0050286 sorbitol-6-phosphatase activity
Cross-references: MetaCyc SORBITOL-6-PHOSPHATASE-RXN; KEGG R02866
Comment: Published in: Grant, C.R. and ap Rees, T. Sorbitol metabolism by apple seedlings. Phytochemistry 20 (1981) 1505–1511.
Rhea entry RHEA:24580.
